RHEA:65372: a globoside GalGb4Cer + CMP-N-acetyl-beta-neuraminate = a globoside MSGG + CMP + H(+)

Participants:
- a globoside GalGb4Cer [β-D-Gal-(1→3)-β-D-GalNAc-(1→3)-α-D-Gal-(1→4)-β-D-Gal-(1→4)-β-D-Glc-(1↔1')-Cer]: CHEBI:140691; formula C36H60N2O28R2, charge 0; SMILES [1*][C@@H](O)[C@H](CO[C@@H]1O[C@H](CO)[C@@H](O[C@@H]2O[C@H](CO)[C@H](O[C@H]3O[C@H](CO)[C@H](O)[C@H](O[C@@H]4O[C@H](CO)[C@H](O)[C@H](O[C@@H]5O[C@H](CO)[C@H](O)[C@H](O)[C@H]5O)[C@H]4NC(C)=O)[C@H]3O)[C@H](O)[C@H]2O)[C@H](O)[C@H]1O)NC([2*])=O
- CMP-N-acetyl-beta-neuraminate [CMP-N-acetyl-β-neuraminate(2−)]: CHEBI:57812; formula C20H29N4O16P, charge -2; SMILES CC(=O)N[C@H]1[C@H]([C@H](O)[C@H](O)CO)O[C@](OP(=O)([O-])OC[C@H]2O[C@@H](n3ccc(N)nc3=O)[C@H](O)[C@@H]2O)(C(=O)[O-])C[C@@H]1O
- a globoside MSGG [Monosialyl-Gb5(1−)]: CHEBI:140623; formula C47H76N3O36R2, charge -1; SMILES [1*][C@@H](O)[C@H](CO[C@@H]1O[C@H](CO)[C@@H](O[C@@H]2O[C@H](CO)[C@H](O[C@H]3O[C@H](CO)[C@H](O)[C@H](O[C@@H]4O[C@H](CO)[C@H](O)[C@H](O[C@@H]5O[C@H](CO)[C@H](O)[C@H](O[C@]6(C(=O)[O-])C[C@H](O)[C@@H](NC(C)=O)[C@H]([C@H](O)[C@H](O)CO)O6)[C@H]5O)[C@H]4NC(C)=O)[C@H]3O)[C@H](O)[C@H]2O)[C@H](O)[C@H]1O)NC([2*])=O
- CMP [cytidine 5'-monophosphate(2−)]: CHEBI:60377; formula C9H12N3O8P, charge -2; SMILES Nc1ccn([C@@H]2O[C@H](COP(=O)([O-])[O-])[C@@H](O)[C@H]2O)c(=O)n1
- H(+) [hydron]: CHEBI:15378; formula H, charge 1; SMILES [H+]
Reaction SMILES (left to right): [1*][C@@H](O)[C@H](CO[C@@H]1O[C@H](CO)[C@@H](O[C@@H]2O[C@H](CO)[C@H](O[C@H]3O[C@H](CO)[C@H](O)[C@H](O[C@@H]4O[C@H](CO)[C@H](O)[C@H](O[C@@H]5O[C@H](CO)[C@H](O)[C@H](O)[C@H]5O)[C@H]4NC(C)=O)[C@H]3O)[C@H](O)[C@H]2O)[C@H](O)[C@H]1O)NC([2*])=O.[H][C@@]1([C@H](O)[C@H](O)CO)O[C@](OP(=O)([O-])OC[C@H]2O[C@@H](N3C=CC(N)=NC3=O)[C@H](O)[C@@H]2O)(C(=O)[O-])C[C@H](O)[C@H]1NC(C)=O>>[1*][C@@H](O)[C@H](CO[C@@H]1O[C@H](CO)[C@@H](O[C@@H]2O[C@H](CO)[C@H](O[C@H]3O[C@H](CO)[C@H](O)[C@H](O[C@@H]4O[C@H](CO)[C@H](O)[C@H](O[C@@H]5O[C@H](CO)[C@H](O)[C@H](O[C@]6(C(=O)[O-])C[C@H](O)[C@@H](NC(C)=O)[C@]([H])([C@H](O)[C@H](O)CO)O6)[C@H]5O)[C@H]4NC(C)=O)[C@H]3O)[C@H](O)[C@H]2O)[C@H](O)[C@H]1O)NC([2*])=O.NC1=NC(=O)N([C@@H]2O[C@H](COP(=O)([O-])[O-])[C@@H](O)[C@H]2O)C=C1.[H+]
Status: approved, chemically balanced.
General form of 1 reaction(s):
- a globoside GalGb4Cer (d18:1(4E)) + CMP-N-acetyl-beta-neuraminate = a globoside MSGG (d18:1(4E)) + CMP + H(+) (RHEA:77671)

Enzymes curated in Swiss-Prot (4 proteins, 4 organisms):
- Homo sapiens (Human): ST3GAL2, CMP-N-acetylneuraminate-beta-galactosamide-alpha-2,3-sialyltransferase 2 (Q16842; physiological direction left-to-right; experimental; PMID:12716912)
- Mus musculus (Mouse): St3gal2, CMP-N-acetylneuraminate-beta-galactosamide-alpha-2,3-sialyltransferase 2 (Q11204; physiological direction left-to-right; by similarity)
- Pan troglodytes (Chimpanzee): ST3GAL2, CMP-N-acetylneuraminate-beta-galactosamide-alpha-2,3-sialyltransferase 2 (Q6KB58; physiological direction left-to-right; by similarity)
- Rattus norvegicus (Rat): St3gal2, CMP-N-acetylneuraminate-beta-galactosamide-alpha-2,3-sialyltransferase 2 (Q11205; physiological direction left-to-right; by similarity)

Literature: PMID:12716912
